Hypophosphite: biotransformation pathway (enviPath, EAWAG-BBD)

Reduced phosphorous compounds are produced on a large scale, however metabolism of these compounds is relatively unexplored. Many microorganisms like Escherichia coli, Pseudomonas fluorescens, and Klebsiella aerogenes, are known to oxidize two important reduced phosphorous compounds: phosphite and hypophosphite. [http://www.ncbi.nlm.nih.gov/pubmed/12161433|White and Metcalf (2002)] have shown that, in Pseudomonas stutzeri WM88, hypophosphite oxidation takes place via a phosphite intermediate.